An enzyme

## Reaction
* 1-palmitoylglycerol 3-phosphate + NADP+ = palmitoylglycerone phosphate + NADPH + H+

## Reactions in KEGG
* 1-Acyl-sn-glycerol 3-phosphate + NADP+ <=> Acylglycerone phosphate + NADPH + H+ (R02756)
* 1-Alkyl-sn-glycero-3-phosphate + NADP+ <=> O-Alkylglycerone phosphate + NADPH + H+ (R04360)
* 1-Palmitoylglycerol 3-phosphate + NADP+ <=> Palmitoylglycerone phosphate + NADPH + H+ (R03357)

## Substrates
* 1-palmitoylglycerol 3-phosphate; NADP+

## Products
* palmitoylglycerone phosphate; NADPH; H+

## Pathways
* Glycerophospholipid metabolism (map00564)
* Ether lipid metabolism (map00565)
* Metabolic pathways (map01100)

Name of this enzyme: acylglycerone-phosphate reductase
EC 1.1.1.101
Class: Oxidoreductases > Acting on the CH-OH group of donors > With NAD+ or NADP+ as acceptor
Systematic name: 1-palmitoylglycerol-3-phosphate:NADP+ oxidoreductase
Also called: palmitoyldihydroxyacetone-phosphate reductase; palmitoyl dihydroxyacetone phosphate reductase; palmitoyl-dihydroxyacetone-phosphate reductase; acyldihydroxyacetone phosphate reductase; palmitoyl dihydroxyacetone phosphate reductase

## Comment
* Also acts on alkylglycerone 3-phosphate and alkylglycerol 3-phosphate.

## Orthologs
* 1-acylglycerone phosphate reductase (AYR1, K06123): budding yeast AYR1

## History
* EC 1.1.1.101 created 1972, modified 1976

## References
* LaBelle EF Jr and Hajra AK. Enzymatic reduction of alkyl and acyl derivatives of dihydroxyacetone phosphate by reduced pyridine nucleotides. J Biol Chem 247:5825-34 (1972) PMID:4403490
